Curated chemical-gene interactions, Comparative Toxicogenomics Database (part 2 of 3)
Organism: Homo sapiens

- the compound inhibits the reaction [tert-Butylhydroperoxide results in decreased expression of COG8 mRNA] (PMID 20847119)
- the compound inhibits the reaction [TGFB2 protein results in increased expression of COL1A1 mRNA] (PMID 18253093)
- the compound inhibits the reaction [Glucose results in increased expression of COL1A2 mRNA] (PMID 17199790)
- RXRA protein inhibits the reaction [CREBBP protein results in increased susceptibility to the compound] (PMID 15581905)
- [the compound co-treated with tert-Butylhydroperoxide] results in increased expression of CRYAB mRNA (PMID 20847119)
- the compound inhibits the reaction [tert-Butylhydroperoxide results in increased expression of CRYAB mRNA] (PMID 20847119)
- [the compound co-treated with tert-Butylhydroperoxide] results in increased expression of CTNNB1 mRNA (PMID 20847119)
- the compound inhibits the reaction [tert-Butylhydroperoxide results in increased expression of CTNNB1 mRNA] (PMID 20847119)
- [mono-(2-ethylhexyl)phthalate co-treated with the compound] results in increased secretion of CXCL8 protein (PMID 20453712)
- [the compound co-treated with tert-Butylhydroperoxide] results in increased expression of CXCR4 mRNA (PMID 20847119)
- the compound inhibits the reaction [tert-Butylhydroperoxide promotes the reaction [PPARG protein binds to CXCR4 promoter]] (PMID 20847119)
- the compound inhibits the reaction [tert-Butylhydroperoxide results in increased expression of CXCR4 mRNA] (PMID 20847119)
- the compound inhibits the reaction [Tetradecanoylphorbol Acetate results in increased expression of CYBA mRNA] (PMID 11172467)
- [2-chloro-5-nitrobenzanilide binds to and results in decreased activity of PPARG protein] inhibits the reaction [the compound affects the localization of CYCS protein] (PMID 22108328)
- LG 100268 promotes the reaction [the compound results in decreased activity of CYP19A1 mRNA] (PMID 10814527)
- LG 100268 promotes the reaction [the compound results in decreased activity of CYP19A1 protein] (PMID 10814527)
- the compound promotes the reaction [LG 100268 results in decreased activity of CYP19A1 mRNA] (PMID 10814527)
- the compound promotes the reaction [LG 100268 results in decreased activity of CYP19A1 protein] (PMID 10814527)
- [CYP1A2 protein co-treated with CYP2C9 protein co-treated with CYP3A4 protein co-treated with CYP2D6 protein co-treated with CYP2C19 protein] affects the susceptibility to the compound (PMID 23397584)
- [Oleic Acid co-treated with the compound] results in increased expression of CYP2B6 mRNA (PMID 24534255)
- [the compound results in increased activity of NR1I3 protein alternative form] which results in increased expression of CYP2B6 mRNA (PMID 17041008)
- CYP2C19 gene polymorphism results in increased susceptibility to the compound (PMID 12963435)
- CYP2C19 protein results in increased metabolism of the compound (PMID 19356091)
- CYP2C8 protein results in increased metabolism of the compound (PMID 19356091)
- CYP3A4 protein results in increased metabolism of the compound (PMID 19356091)
- CYP3A4 protein results in increased susceptibility to the compound (PMID 26706816, 28762043)
- [the compound results in increased activity of NR1I2 protein] which results in increased expression of CYP3A4 mRNA (PMID 17041008)
- the compound results in increased expression of and results in increased activity of CYP3A4 protein (PMID 12642470)
- [the compound results in increased expression of CYP3A4 protein] which results in decreased abundance of Ethinyl Estradiol (PMID 22524704)
- CYP3A5 protein results in increased metabolism of the compound (PMID 19356091)
- [the compound co-treated with tert-Butylhydroperoxide] results in increased expression of DEPP1 mRNA (PMID 20847119)
- the compound inhibits the reaction [tert-Butylhydroperoxide results in increased expression of DEPP1 mRNA] (PMID 20847119)
- PPARG protein promotes the reaction [the compound results in increased activity of DIO2 protein] (PMID 19036883)
- [the compound co-treated with tert-Butylhydroperoxide] results in decreased expression of DLG1 mRNA (PMID 20847119)
- the compound inhibits the reaction [tert-Butylhydroperoxide results in increased expression of DLG1 mRNA] (PMID 20847119)
- [the compound co-treated with tert-Butylhydroperoxide] results in decreased expression of DNAAF2 mRNA (PMID 20847119)
- the compound inhibits the reaction [tert-Butylhydroperoxide results in decreased expression of DNAAF2 mRNA] (PMID 20847119)
- [the compound co-treated with tert-Butylhydroperoxide] results in increased expression of DUSP10 mRNA (PMID 20847119)
- the compound inhibits the reaction [tert-Butylhydroperoxide results in increased expression of DUSP10 mRNA] (PMID 20847119)
- [the compound co-treated with Aspirin] results in decreased expression of E2F1 protein (PMID 19908241)
- [Oleic Acid co-treated with the compound] results in increased expression of ECH1 mRNA (PMID 24534255)
- [the compound co-treated with 4-((3-bromophenyl)amino)-6,7-dimethoxyquinazoline] results in decreased expression of EGFR protein (PMID 32822399)
- 2-(2-amino-3-methoxyphenyl)-4H-1-benzopyran-4-one inhibits the reaction [the compound results in increased expression of EGR1 mRNA] (PMID 16079301)
- 2-(2-amino-3-methoxyphenyl)-4H-1-benzopyran-4-one inhibits the reaction [the compound results in increased expression of EGR1 protein] (PMID 12475986)
- [EGR1 protein binds to GDF15 promoter] affects the reaction [the compound results in increased expression of GDF15] (PMID 14662774)
- the compound results in increased expression of and results in increased stability of EGR1 mRNA (PMID 12475986)
- [the compound co-treated with tert-Butylhydroperoxide] results in decreased expression of ERBIN mRNA (PMID 20847119)
- the compound inhibits the reaction [tert-Butylhydroperoxide results in increased expression of ERBIN mRNA] (PMID 20847119)
- [1-Methyl-3-isobutylxanthine co-treated with INS protein co-treated with the compound] results in increased expression of FABP4 mRNA (PMID 28437481)
- [1-Methyl-3-isobutylxanthine co-treated with INS protein co-treated with the compound] results in increased expression of FABP4 protein (PMID 28437481)
- [1-Methyl-3-isobutylxanthine co-treated with the compound co-treated with INS protein] results in increased expression of FABP4 mRNA (PMID 27003841)
- 2-chloro-5-nitrobenzanilide inhibits the reaction [[1-Methyl-3-isobutylxanthine co-treated with INS protein co-treated with the compound] results in increased expression of FABP4 mRNA] (PMID 28437481)
- [the compound results in decreased expression of FADS2 mRNA] which affects the abundance of Cholesterol Esters (PMID 11916926)
- [the compound results in decreased expression of FADS2 mRNA] which affects the abundance of Phospholipids (PMID 11916926)
- [the compound results in decreased expression of FADS2 mRNA] which affects the abundance of Triglycerides (PMID 11916926)
- [the compound co-treated with tert-Butylhydroperoxide] results in increased expression of FAM210A mRNA (PMID 20847119)
- the compound inhibits the reaction [tert-Butylhydroperoxide results in increased expression of FAM210A mRNA] (PMID 20847119)
- [the compound co-treated with tert-Butylhydroperoxide] results in decreased expression of FJX1 mRNA (PMID 20847119)
- the compound inhibits the reaction [tert-Butylhydroperoxide results in decreased expression of FJX1 mRNA] (PMID 20847119)
- 2-chloro-5-nitrobenzanilide inhibits the reaction [the compound results in decreased expression of FN1 protein] (PMID 15908479)
- PPARG protein promotes the reaction [the compound results in decreased expression of FN1 protein] (PMID 15908479)
- the compound inhibits the reaction [Glucose results in increased expression of FN1 mRNA] (PMID 17199790)
- the compound inhibits the reaction [TGFB1 protein results in increased expression of FN1 mRNA] (PMID 17056281)
- the compound inhibits the reaction [TGFB1 protein results in increased expression of FN1 protein] (PMID 17056281)
- the compound inhibits the reaction [TGFB2 protein results in increased expression of FN1 mRNA] (PMID 18253093)
- the compound inhibits the reaction [TGFB2 protein results in increased expression of FN1 protein] (PMID 18253093)
- [the compound co-treated with 4-((3-bromophenyl)amino)-6,7-dimethoxyquinazoline] results in decreased expression of FOXA1 mRNA (PMID 32822399)
- [the compound co-treated with 4-((3-bromophenyl)amino)-6,7-dimethoxyquinazoline] results in decreased expression of FOXA1 protein (PMID 32822399)
- GADD45A protein affects the susceptibility to the compound (PMID 15064713)
- the compound inhibits the reaction [pyrazolanthrone results in increased expression of GADD45A mRNA] (PMID 15064713)
- the compound inhibits the reaction [pyrazolanthrone results in increased expression of GADD45A protein] (PMID 15064713)
- the compound promotes the reaction [2-(2-amino-3-methoxyphenyl)-4H-1-benzopyran-4-one results in increased expression of GADD45A mRNA] (PMID 15064713)
- the compound promotes the reaction [SB 203580 results in increased expression of GADD45A mRNA] (PMID 15064713)
- [the compound co-treated with 4-((3-bromophenyl)amino)-6,7-dimethoxyquinazoline] results in decreased expression of GATA3 mRNA (PMID 32822399)
- [the compound co-treated with 4-((3-bromophenyl)amino)-6,7-dimethoxyquinazoline] results in increased expression of GATA3 protein (PMID 32822399)
- 2-(2-amino-3-methoxyphenyl)-4H-1-benzopyran-4-one inhibits the reaction [the compound results in increased expression of GDF15 protein] (PMID 14662774)
- Cycloheximide inhibits the reaction [the compound results in increased expression of GDF15 mRNA] (PMID 14662774)
- [the compound co-treated with tert-Butylhydroperoxide] results in increased expression of GEM mRNA (PMID 20847119)
- the compound inhibits the reaction [tert-Butylhydroperoxide results in increased expression of GEM mRNA] (PMID 20847119)
- the compound inhibits the reaction [tert-Butylhydroperoxide results in decreased expression of GEMIN4 mRNA] (PMID 20847119)
- the compound results in increased expression of and affects the localization of GJB1 protein (PMID 40024757)
- the compound inhibits the reaction [GLO1 mRNA results in decreased susceptibility to Doxorubicin] (PMID 16085563)
- [the compound results in decreased expression of GLO1 mRNA] which results in increased susceptibility to Doxorubicin (PMID 16085563)
- GSK3B protein affects the susceptibility to the compound (PMID 20540935)
- [N-(4-methoxybenzyl)-N'-(5-nitro-1,3-thiazol-2-yl)urea results in decreased activity of GSK3B protein] which results in increased susceptibility to the compound (PMID 20540935)
- GSTM1 gene polymorphism affects the susceptibility to the compound (PMID 12732844)
- GSTT1 gene polymorphism affects the susceptibility to the compound (PMID 12732844)
- [the compound results in decreased expression of HDC mRNA] which results in decreased secretion of Histamine (PMID 11834241)
- the compound affects the localization of and results in increased expression of HIF1A protein (PMID 20846491)
- [the compound co-treated with tert-Butylhydroperoxide] results in increased expression of HILPDA mRNA (PMID 20847119)
- the compound inhibits the reaction [tert-Butylhydroperoxide results in increased expression of HILPDA mRNA] (PMID 20847119)
- [the compound results in increased activity of PPARG protein] inhibits the reaction [Lipopolysaccharides results in increased expression of HMGB1 mRNA] (PMID 21617575)
- [the compound results in increased activity of PPARG protein] inhibits the reaction [Lipopolysaccharides results in increased expression of HMGB1 protein] (PMID 21617575)
- [the compound results in increased activity of PPARG protein] which results in decreased expression of HMGB1 mRNA (PMID 21617575)
- [the compound results in increased activity of PPARG protein] which results in decreased expression of HMGB1 protein (PMID 21617575)
- [[the compound binds to and results in increased activity of PPARG protein] which results in decreased expression of SREBF2 protein] which results in decreased expression of HMGCR mRNA (PMID 16946405)
- [the compound binds to and results in increased activity of PPARG protein] which results in increased expression of HMGCR mRNA (PMID 12044893)
- [the compound binds to and results in increased activity of PPARG protein] which results in increased expression of HMGCS1 mRNA (PMID 12044893)
- [the compound co-treated with tert-Butylhydroperoxide] results in decreased expression of HNRNPDL mRNA (PMID 20847119)
- the compound inhibits the reaction [tert-Butylhydroperoxide results in increased expression of HNRNPDL mRNA] (PMID 20847119)
- [the compound co-treated with tert-Butylhydroperoxide] results in increased expression of HSPA1L mRNA (PMID 20847119)
- the compound inhibits the reaction [tert-Butylhydroperoxide results in increased expression of HSPA1L mRNA] (PMID 20847119)
- HSPA5 protein affects the susceptibility to the compound (PMID 15525695)
- PPARG protein affects the reaction [the compound results in increased expression of ICAM1 mRNA] (PMID 11401521)
- [the compound co-treated with tert-Butylhydroperoxide] results in increased expression of ID2 mRNA (PMID 20847119)
- the compound inhibits the reaction [tert-Butylhydroperoxide results in increased expression of ID2 mRNA] (PMID 20847119)
- [mono-(2-ethylhexyl)phthalate co-treated with the compound] results in increased secretion of IL1B protein (PMID 20453712)
- the compound inhibits the reaction [IL1B protein results in increased abundance of Nitric Oxide] (PMID 11457450)
- the compound inhibits the reaction [IL1B protein results in increased chemical synthesis of Nitric Oxide] (PMID 9312173)
- the compound inhibits the reaction [IL1B protein results in increased expression of NOS2 mRNA] (PMID 11457450)
- [1-Methyl-3-isobutylxanthine co-treated with INS protein co-treated with the compound] results in increased expression of LPL protein (PMID 28437481)
- [1-Methyl-3-isobutylxanthine co-treated with INS protein co-treated with the compound] results in increased expression of PLIN1 protein (PMID 28437481)
- [1-Methyl-3-isobutylxanthine co-treated with the compound co-treated with INS protein] results in increased expression of LPL mRNA (PMID 27003841)
- [1-Methyl-3-isobutylxanthine co-treated with the compound co-treated with INS protein] results in increased expression of PLIN1 mRNA (PMID 27003841)
- [1-Methyl-3-isobutylxanthine co-treated with the compound co-treated with INS protein] results in increased expression of PPARG mRNA (PMID 27003841)
- [1-Methyl-3-isobutylxanthine co-treated with the compound co-treated with INS protein] results in increased expression of SREBF1 mRNA (PMID 27003841)
- the compound inhibits the reaction [TNF protein inhibits the reaction [INS protein results in increased uptake of Deoxyglucose]] (PMID 16483873)
- the compound inhibits the reaction [TNF protein inhibits the reaction [INS protein results in increased uptake of Glucose]] (PMID 7956951)
- the compound promotes the reaction [[Oleic Acid co-treated with INS protein] results in increased expression of SERPINE1 mRNA] (PMID 11292061)
- the compound promotes the reaction [[Oleic Acid co-treated with INS protein] results in increased expression of SERPINE1 protein] (PMID 11292061)
- the compound inhibits the reaction [tert-Butylhydroperoxide results in increased expression of ITGAV mRNA] (PMID 20847119)
- the compound inhibits the reaction [IYD protein results in increased metabolism of Monoiodotyrosine] (PMID 33352258)
- KEAP1 protein promotes the reaction [the compound results in increased susceptibility to Arsenic Trioxide] (PMID 22684020)
- the compound inhibits the reaction [tert-Butylhydroperoxide results in increased expression of KLF2 mRNA] (PMID 20847119)
- [the compound co-treated with 4-((3-bromophenyl)amino)-6,7-dimethoxyquinazoline] results in decreased expression of KRT1 mRNA (PMID 32822399)
- [the compound co-treated with 4-((3-bromophenyl)amino)-6,7-dimethoxyquinazoline] results in decreased expression of KRT13 mRNA (PMID 32822399)
- [the compound co-treated with 4-((3-bromophenyl)amino)-6,7-dimethoxyquinazoline] results in decreased expression of KRT13 protein (PMID 32822399)
- [the compound co-treated with 4-((3-bromophenyl)amino)-6,7-dimethoxyquinazoline] results in decreased expression of KRT14 mRNA (PMID 32822399)
- [the compound co-treated with 4-((3-bromophenyl)amino)-6,7-dimethoxyquinazoline] results in decreased expression of KRT14 protein (PMID 32822399)
- [the compound co-treated with 4-((3-bromophenyl)amino)-6,7-dimethoxyquinazoline] affects the expression of KRT16 mRNA (PMID 32822399)
- [the compound co-treated with 4-((3-bromophenyl)amino)-6,7-dimethoxyquinazoline] affects the expression of KRT16 protein (PMID 32822399)
- [the compound co-treated with 4-((3-bromophenyl)amino)-6,7-dimethoxyquinazoline] results in decreased expression of KRT5 mRNA (PMID 32822399)
- [the compound co-treated with 4-((3-bromophenyl)amino)-6,7-dimethoxyquinazoline] results in decreased expression of KRT5 protein (PMID 32822399)
- [the compound co-treated with 4-((3-bromophenyl)amino)-6,7-dimethoxyquinazoline] affects the expression of KRT6B mRNA (PMID 32822399)
- [the compound co-treated with 4-((3-bromophenyl)amino)-6,7-dimethoxyquinazoline] results in decreased expression of KRT6C mRNA (PMID 32822399)
- [[the compound binds to and results in increased activity of PPARG protein] which results in decreased expression of SREBF2 protein] which results in decreased expression of LDLR mRNA (PMID 16946405)
- [Dexamethasone co-treated with the compound] results in decreased secretion of LEP protein (PMID 11092516)
- the compound inhibits the reaction [Dexamethasone results in increased expression of LEP mRNA] (PMID 10946865)
- the compound inhibits the reaction [Dexamethasone results in increased secretion of LEP protein] (PMID 10946865)
- the compound inhibits the reaction [tert-Butylhydroperoxide results in increased expression of LITAF mRNA] (PMID 20847119)
- [the compound results in increased expression of LPL protein] which results in increased metabolism of Lipids (PMID 10233209)
- mito-carboxy proxyl inhibits the reaction [the compound results in increased activity of MAP3K5 protein] (PMID 17975114)
- the compound results in increased activity of and results in increased phosphorylation of MAPK1 protein (PMID 12475986)
- the compound results in increased phosphorylation of and results in increased activity of MAPK1 protein (PMID 15064713, 16149072, 18599600)
- the compound results in increased activity of and results in increased phosphorylation of MAPK3 protein (PMID 12475986)
- the compound results in increased phosphorylation of and results in increased activity of MAPK3 protein (PMID 15064713, 16149072, 18599600)
- the compound results in increased phosphorylation of and results in increased activity of MAPK8 protein (PMID 15064713)
- [the compound co-treated with tert-Butylhydroperoxide] results in decreased expression of MB21D2 mRNA (PMID 20847119)
- the compound inhibits the reaction [tert-Butylhydroperoxide results in decreased expression of MB21D2 mRNA] (PMID 20847119)
- the compound inhibits the reaction [Tetradecanoylphorbol Acetate results in increased expression of MMP2 mRNA] (PMID 18155510)
- the compound inhibits the reaction [Tetradecanoylphorbol Acetate results in increased expression of MMP9 mRNA] (PMID 18155510)
- [the compound co-treated with tert-Butylhydroperoxide] results in increased expression of MXD1 mRNA (PMID 20847119)
- the compound inhibits the reaction [tert-Butylhydroperoxide results in increased expression of MXD1 mRNA] (PMID 20847119)
- the compound results in increased degradation of and results in increased phosphorylation of MYC protein (PMID 21525782)
- the compound inhibits the reaction [Tetradecanoylphorbol Acetate results in increased expression of NCF1 protein] (PMID 11172467)
- NCOA1 protein inhibits the reaction [RXRA protein results in decreased susceptibility to the compound] (PMID 15581905)
- NCOA1 protein results in increased susceptibility to the compound (PMID 15581905)
- RXRA protein inhibits the reaction [NCOA1 protein results in increased susceptibility to the compound] (PMID 15581905)
- [the compound binds to PPARG protein] which affects the localization of NCOA1 protein (PMID 10871190)
- the compound promotes the reaction [NCOA1 protein binds to and results in increased activity of PPARG protein] (PMID 27551952)
- [the compound co-treated with tert-Butylhydroperoxide] results in increased expression of NDRG1 mRNA (PMID 20847119)
- the compound inhibits the reaction [tert-Butylhydroperoxide results in increased expression of NDRG1 mRNA] (PMID 20847119)
- NFE2L2 protein affects the susceptibility to the compound (PMID 21540358)
- NFE2L2 protein promotes the reaction [the compound results in increased susceptibility to Arsenic Trioxide] (PMID 22684020)
- the compound results in decreased activity of [RELA protein binds to NFKB1 protein] (PMID 17425601)
- [RARA gene mutant form co-treated with NPM1 gene mutant form] affects the susceptibility to the compound (PMID 14508522)
- [Oleic Acid co-treated with the compound] affects the expression of NR1H3 mRNA (PMID 24534255)
- the compound binds to and results in increased activity of NR1I2 protein (PMID 33049310)
- [Oleic Acid co-treated with the compound] affects the expression of NR1I3 mRNA (PMID 24534255)
- 2-(2-amino-3-methoxyphenyl)-4H-1-benzopyran-4-one inhibits the reaction [the compound results in increased stability of NUCB2 mRNA] (PMID 20427483)
- the compound results in increased stability of and results in increased expression of NUCB2 mRNA (PMID 20427483)
- Aspirin promotes the reaction [the compound results in increased cleavage of PARP1 protein] (PMID 19908241)
- the compound promotes the reaction [Aspirin results in increased cleavage of PARP1 protein] (PMID 19908241)
- the compound promotes the reaction [Oleic Acid results in increased expression of PLIN2 mRNA] (PMID 24534255)
- the compound promotes the reaction [Oleic Acid results in increased expression of PLIN4 mRNA] (PMID 24534255)
- [2-chloro-5-nitrobenzanilide binds to and results in decreased activity of PPARG protein] inhibits the reaction [the compound results in increased abundance of Reactive Oxygen Species] (PMID 22108328)
- [2-chloro-5-nitrobenzanilide binds to and results in decreased activity of PPARG protein] inhibits the reaction [the compound results in increased expression of PRODH] (PMID 22108328)
- 2-chloro-5-nitrobenzanilide inhibits the reaction [the compound results in increased activity of PPARG protein] (PMID 15345676, 23964924)
- [2-chloro-5-nitrobenzanilide results in decreased activity of PPARG protein] inhibits the reaction [Tetradecanoylphorbol Acetate results in increased activity of the compound] (PMID 16945329)
- bisphenol A diglycidyl ether inhibits the reaction [PPARG protein results in increased susceptibility to the compound] (PMID 12824901)
- PPARG gene SNP affects the susceptibility to the compound (PMID 16249460)
- PPARG mutant form inhibits the reaction [the compound results in increased expression of VEGFA protein] (PMID 15705899)
- PPARG protein affects the reaction [the compound results in decreased expression of SPP1 mRNA] (PMID 11426586)
- PPARG protein results in increased susceptibility to the compound (PMID 12824901)
- Pravastatin inhibits the reaction [[the compound binds to and results in increased activity of PPARG protein] which results in increased abundance of Cholesterol] (PMID 12044893)
- sulindac sulfide analog inhibits the reaction [the compound binds to PPARG protein] (PMID 18665581)
- [Tetradecanoylphorbol Acetate results in increased expression of PPARG] which affects the susceptibility to the compound (PMID 16945329)
- the compound binds to and results in increased activity of PPARG protein (PMID 10871190, 11034103, 11343236)
- [the compound binds to and results in increased activity of PPARG protein] which results in decreased abundance of Cholesterol (PMID 16946405)
- [the compound binds to and results in increased activity of PPARG protein] which results in decreased expression of SREBF2 mRNA (PMID 16946405)
- [the compound binds to and results in increased activity of PPARG protein] which results in decreased expression of SREBF2 protein (PMID 16946405)

Compound: Troglitazone (MeSH D000077288)
